Caption: The Pup proteasome system is regulated by opposing activities. (A) Deamidation and depupylation performed by Dop are chemically similar reactions whereby water attacks the γ-carboxyl of Pup, leading to the release of ammonia in the case of deamidation or of a substrate lysine in the case of depupylation. (B) Schematic showing the proposed cycle of pupylation and depupylation in mycobacteria. Pup is shown as a red oval with indicated glutamine or glutamate C-terminus, and the substrate protein is depicted in grey carrying the label ‘K-Sub' to highlight the linkage through a lysine residue. Dop and PafA are depicted as green and brown shapes, respectively. Dop, deamidase of Pup; Pup, prokaryotic ubiquitin-like protein.
Paper: Dop functions as a depupylase in the prokaryotic ubiquitin-like modification pathway. Frank Imkamp, et al. EMBO Rep. 2010 Oct;11(10):791-797. PMC2948181, F5
Pathway figure: The Pup proteasome system is regulated by opposing activities
